Protoheme biosynthesis in Mycobacterium leprae (strain Br4923)

Class: Porphyrin-containing compound metabolism

Member: Coproporphyrin III ferrochelatase, gene cpfC (MLBr01805), UniProt B8ZS79, EC 4.99.1.9
  coproporphyrin III + Fe(2+) => Fe-coproporphyrin III + 2 H(+) [RHEA:49572]
  Location: Cytoplasm
  Function: Involved in coproporphyrin-dependent heme b biosynthesis. Catalyzes the insertion of ferrous iron into coproporphyrin III to form Fe-coproporphyrin III.
  Evidence for the pathway: by sequence model
